4-amino-4-deoxy-beta-L-arabinose-lipid A biosynthesis in Edwardsiella ictaluri (strain 93-146)

Class: Lipopolysaccharide metabolism

Member: Undecaprenyl phosphate-alpha-4-amino-4-deoxy-L-arabinose arabinosyl transferase, gene arnT (NT01EI_1417), UniProt C5BDQ8, EC 2.4.2.43
  4-amino-4-deoxy-alpha-L-arabinopyranosyl di-trans,octa-cis-undecaprenyl phosphate + lipid IVA = lipid IIA + di-trans,octa-cis-undecaprenyl phosphate.
  Location: Cell inner membrane; Multi-pass membrane protein
  Function: Catalyzes the transfer of the L-Ara4N moiety of the glycolipid undecaprenyl phosphate-alpha-L-Ara4N to lipid A. The modified arabinose is attached to lipid A and is required for resistance to polymyxin and cationic antimicrobial peptides.
  Evidence for the pathway: by sequence model
